Pathway figure: Metabolic plasticity within CSC niches influenced by common TME cell types
Paper: The metabolic plasticity of cancer stem cells: bidirectional crosstalk with organ-resident cells. Junseok Jang, et al. Exp Mol Med. 2026 Jun;58(6). PMC13323371, F2
Automatic matches of the figure's words to Homo sapiens gene names (unchecked): CCR7, MIF, IL6, TNF, EGF, QSOX1

Caption: This schematic shows how CSCs establish and remodel the metabolic TME through dynamic interactions with common niche components, including TAMs, TILs, ECs, CAFs and MSCs. Red arrows and red-colored labels indicate the effects of CSCs on surrounding cell types, emphasizing how CSC-derived metabolites, cytokines and vesicular signals reprogram the immune, vascular and stromal compartments. Blue arrows and blue-colored labels show the reciprocal influences from niche cell groups toward CSCs, supporting stemness, EMT, recurrence and therapy resistance. Features related to metabolism are highlighted in bold, color-coded labels representing key metabolic pathways and dependencies, such as OXPHOS, TCA activity, lipid and amino acid metabolism, lactate shuttling, redox regulation and nutrient competition, which together define the CSC-supportive metabolic environment. CCR7, C–C chemokine receptor type 7; MIF, macrophage migration inhibitory factor. Figure created in BioRender. Jang, J. (2026) https://BioRender.com/3k17p5o
